Pathway: lipopolysaccharide biosynthesis
Organism: Brucella suis (strain ATCC 23445 / NCTC 10510)

Class: Bacterial outer membrane biogenesis

Member: 2-dehydro-3-deoxyphosphooctonate aldolase, gene kdsA (BSUIS_A1182), UniProt B0CGT3, EC 2.5.1.55
  D-arabinose 5-phosphate + phosphoenolpyruvate + H2O = 3-deoxy-alpha-D-manno-2-octulosonate-8-phosphate + phosphate [RHEA:14053]
  Location: Cytoplasm
  Evidence for the pathway: by sequence model
Member: 3-deoxy-manno-octulosonate cytidylyltransferase, gene kdsB (BSUIS_A0041), UniProt B0CI58, EC 2.7.7.38
  3-deoxy-alpha-D-manno-oct-2-ulosonate + CTP = CMP-3-deoxy-beta-D-manno-octulosonate + diphosphate [RHEA:23448]
  Location: Cytoplasm
  Function: Activates KDO (a required 8-carbon sugar) for incorporation into bacterial lipopolysaccharide in Gram-negative bacteria.
  Evidence for the pathway: by sequence model
